Tiaprofenic Acid Action Pathway (SMP0000705, PW000682)

Organism: Homo sapiens
Category: Metabolite Pathway / Drug Action

Summary
Tiaprofenic Acid (also named tiaprofensaeure and surgam) is a nonsteroidal anti-inflammatory drug (NSAID). It can be used to treat pain (especially arthritic pain). Tiaprofenic can block prostaglandin synthesis by the action of inhibition of prostaglandin G/H synthase 1 and 2. Prostaglandin G/H synthase 1 and 2 catalyze the arachidonic acid to prostaglandin G2, and also catalyze prostaglandin G2 to prostaglandin H2 in the metabolism pathway. Decreased prostaglandin synthesis in many animal model's cell is caused by presence of tiaprofenic.

Proteins
Cytochrome P450 4A11 (CYP4A11, Q02928); Aldo-keto reductase family 1 member C3 (AKR1C3, P42330); Leukotriene C4 synthase (LTC4S, Q16873); Glutathione peroxidase 1 (GPX1, P07203); Cytochrome P450 2U1 (CYP2U1, Q7Z449); Cytochrome P450 2E1 (CYP2E1, P05181); Cytochrome P450 2B6 (CYP2B6, P20813); Cytochrome P450 4F8 (CYP4F8, P98187); Cytochrome P450 2J2 (CYP2J2, P51589); Cytochrome P450 2C8 (CYP2C8, P10632); Prostaglandin-H2 D-isomerase (PTGDS, P41222); Thromboxane-A synthase (TBXAS1, P24557); Prostaglandin E synthase (PTGES, O14684); Carbonyl reductase [NADPH] 1 (CBR1, P16152); Cytosolic phospholipase A2 beta (PLA2G4B, P0C869); Prostacyclin synthase (PTGIS, Q16647); Bifunctional epoxide hydrolase 2 (EPHX2, P34913); Gamma-glutamyltranspeptidase 1 (GGT1, P19440); Leukotriene-B(4) omega-hydroxylase 2 (CYP4F3, Q08477); Leukotriene-B(4) omega-hydroxylase 1 (CYP4F2, P78329); Leukotriene A-4 hydrolase (LTA4H, P09960); Prostamide/prostaglandin F synthase (PRXL2B, Q8TBF2); Arachidonate 15-lipoxygenase (ALOX15, P16050); Arachidonate 12-lipoxygenase, 12S-type (ALOX12, P18054); Arachidonate 15-lipoxygenase B (ALOX15B, O15296); Prostaglandin G/H synthase 1 (PTGS1, P23219); Prostaglandin G/H synthase 2 (PTGS2, P35354); Arachidonate 5-lipoxygenase (ALOX5, P09917); Arachidonate 12-lipoxygenase, 12R-type (ALOX12B, O75342)

Metabolites
11,12,15-THETA; 11,12-DiHETrE; 11,12-Epoxyeicosatrienoic acid; 11,14,15-THETA; 11-Dehydro-thromboxane B2; 11-Epi-PGF2a; 11H-14,15-EETA; 12(R)-HETE; 12(R)-HPETE; 12(S)-HETE; 12(S)-HPETE; 12-KETE; 12-Keto-leukotriene B4; 14,15-DiHETrE; 14,15-Epoxy-5,8,11-eicosatrienoic acid; 15(S)-HETE; 15(S)-HPETE; 15-Deoxy-d-12,14-PGJ2; 15H-11,12-EETA; 16(R)-HETE; 19(S)-HETE; 2,3-Dinor-8iso prostaglandin F1α; 2,3-Dinor-8iso prostaglandin F2α; 20-Carboxy-leukotriene B4; 20-Hydroxy-leukotriene B4; 20-Hydroxyeicosatetraenoic acid; 5,6-DHET; 5,6-Epoxy-8,11,14-eicosatrienoic acid; 5,6-Epoxytetraene; 5-HETE; 5-HPETE; 5-KETE; 6-Keto-prostaglandin F1a; 6-Ketoprostaglandin E1; 8(S)-HPETE; 8,9-DiHETrE; 8,9-Epoxyeicosatrienoic acid; 8-HETE; 8-Isoprostane; Arachidonic acid; Glutathione; L-Glutamic acid; Leukotriene A4; Leukotriene B4; Leukotriene C4; Leukotriene D4; LysoPC(14:0/0:0); NADP; NADPH; Oxidized glutathione; Oxygen; PC(14:0/20:4(5Z,8Z,11Z,14Z)); Prostaglandin A2; Prostaglandin B2; Prostaglandin D2; Prostaglandin E2; Prostaglandin F2a; Prostaglandin G2; Prostaglandin H2; Prostaglandin I2; Prostaglandin J2; Prostaglandin-c2; Thromboxane A2; Thromboxane B2; Tiaprofenic acid; Water; δ-12-Prostaglandin J2

Reactions
1. PC(14:0/20:4(5Z,8Z,11Z,14Z)) + Water <=> LysoPC(14:0/0:0) + Arachidonic acid; enzyme: Cytosolic phospholipase A2 beta (PLA2G4B); EC 3.1.1.4; in Cytoplasm
2. Arachidonic acid + Oxygen + NADPH => Water + NADP + 20-Hydroxyeicosatetraenoic acid; enzyme: Leukotriene-B(4) omega-hydroxylase 2 (CYP4F3); in Endoplasmic Reticulum
3. Oxygen + Arachidonic acid => 12(S)-HPETE; enzyme: Arachidonate 12-lipoxygenase, 12S-type (ALOX12); in Cytoplasm
4. 12(S)-HPETE => 12(S)-HETE; spontaneous; in Endoplasmic Reticulum
5. 12(S)-HPETE => 12-KETE; spontaneous; in Endoplasmic Reticulum
6. Oxygen + Arachidonic acid => 15(S)-HPETE; enzyme: Arachidonate 15-lipoxygenase (ALOX15); in Cytoplasm
7. 15(S)-HPETE => 5,6-Epoxytetraene; spontaneous; in Endoplasmic Reticulum
8. 5,6-Epoxytetraene => Leukotriene A4; spontaneous; in Endoplasmic Reticulum
9. Water + Leukotriene A4 => Leukotriene B4; enzyme: Leukotriene A-4 hydrolase (LTA4H); EC 3.3.2.6; in Cytoplasm
10. Oxygen + NADPH + Leukotriene B4 => Water + 20-Hydroxy-leukotriene B4 + NADP; enzyme: Leukotriene-B(4) omega-hydroxylase 1 (CYP4F2); in Endoplasmic Reticulum Membrane
11. 20-Hydroxy-leukotriene B4 => 20-Carboxy-leukotriene B4; spontaneous; in Endoplasmic Reticulum
12. Leukotriene B4 => 12-Keto-leukotriene B4; spontaneous; in Endoplasmic Reticulum Membrane
13. Leukotriene A4 + Glutathione => Leukotriene C4; enzyme: Leukotriene C4 synthase (LTC4S); EC 4.4.1.20; in Endoplasmic Reticulum Membrane
14. Water + Leukotriene C4 => Leukotriene D4 + L-Glutamic acid; enzyme: Gamma-glutamyltranspeptidase 1 (GGT1); in Cytoplasm
15. 15(S)-HPETE + 2 Glutathione => Water + Oxidized glutathione + 15(S)-HETE; enzyme: Glutathione peroxidase 1 (GPX1); EC 1.11.1.9; in Cytoplasm
16. 15(S)-HPETE + Oxygen => Water + 15H-11,12-EETA; enzyme: Cytochrome P450 2C8 (CYP2C8); EC 1.14.14.1; in Endoplasmic Reticulum Membrane
17. Oxygen + 15H-11,12-EETA => Water + 11,12,15-THETA; enzyme: Cytochrome P450 2C8 (CYP2C8); EC 1.14.14.1; in Endoplasmic Reticulum Membrane
18. 15(S)-HPETE + Oxygen => Water + 11H-14,15-EETA; enzyme: Cytochrome P450 2C8 (CYP2C8); EC 1.14.14.1; in Endoplasmic Reticulum Membrane
19. Oxygen + 11H-14,15-EETA => Water + 11,14,15-THETA; enzyme: Cytochrome P450 2C8 (CYP2C8); EC 1.14.14.1; in Endoplasmic Reticulum Membrane
20. Oxygen + Arachidonic acid => 8(S)-HPETE; enzyme: Arachidonate 15-lipoxygenase B (ALOX15B); in Cytoplasm
21. 8(S)-HPETE => 8-HETE; spontaneous; in Endoplasmic Reticulum
22. Arachidonic acid + Oxygen => Water + 20-Hydroxyeicosatetraenoic acid; enzyme: Cytochrome P450 4F8 (CYP4F8) in Endoplasmic Reticulum, Cytochrome P450 2U1 (CYP2U1), Cytochrome P450 4A11 (CYP4A11); EC 1.14.15.3; in Endoplasmic Reticulum Membrane
23. Arachidonic acid => 8-Isoprostane; spontaneous; in Endoplasmic Reticulum
24. 8-Isoprostane => 2,3-Dinor-8iso prostaglandin F1α; spontaneous; in Endoplasmic Reticulum
25. 8-Isoprostane => 2,3-Dinor-8iso prostaglandin F2α; spontaneous; in Endoplasmic Reticulum
26. Oxygen + Arachidonic acid => Water + 5,6-Epoxy-8,11,14-eicosatrienoic acid; enzyme: Cytochrome P450 2B6 (CYP2B6); EC 1.14.13.-; in Endoplasmic Reticulum Membrane
27. Water + 5,6-Epoxy-8,11,14-eicosatrienoic acid => 5,6-DHET; enzyme: Epoxide hydratase 2 (EPHX2); in Cytoplasm
28. Oxygen + Arachidonic acid => Water + 8,9-Epoxyeicosatrienoic acid; enzyme: Cytochrome P450 2B6 (CYP2B6); EC 1.14.13.-; in Endoplasmic Reticulum Membrane
29. Water + 8,9-Epoxyeicosatrienoic acid => 8,9-DiHETrE; enzyme: Epoxide hydratase 2 (EPHX2); in Cytoplasm
30. Oxygen + Arachidonic acid => Water + 5-HPETE; enzyme: Arachidonate 5-lipoxygenase (ALOX5); EC 1.13.11.34; in Cytoplasm
31. 5-HPETE + 2 Glutathione => 5-HETE + Water + Oxidized glutathione; enzyme: Glutathione peroxidase 1 (GPX1); EC 1.11.1.9; in Cytoplasm
32. 5-HETE => 5-KETE; spontaneous; in Endoplasmic Reticulum
33. Oxygen + 5-HPETE => Water + Leukotriene A4; enzyme: Arachidonate 5-lipoxygenase (ALOX5); EC 1.13.11.34; in Cytoplasm
34. Oxygen + Arachidonic acid => 19(S)-HETE + Water; enzyme: Cytochrome P450 2U1 (CYP2U1), Cytochrome P450 2J2 (CYP2J2), Cytochrome P450 2E1 (CYP2E1); in Endoplasmic Reticulum Membrane
35. Oxygen + Arachidonic acid => 12(R)-HPETE; enzyme: Arachidonate 12-lipoxygenase, 12R-type (ALOX12B); EC 1.13.11.-; in Endoplasmic Reticulum Membrane
36. 12(R)-HPETE => 12(R)-HETE; spontaneous; in Endoplasmic Reticulum
37. Oxygen + Arachidonic acid => Water + 11,12-Epoxyeicosatrienoic acid; enzyme: Cytochrome P450 2B6 (CYP2B6); EC 1.14.13.-; in Endoplasmic Reticulum Membrane
38. 11,12-Epoxyeicosatrienoic acid + Water => 11,12-DiHETrE; enzyme: Epoxide hydratase 2 (EPHX2); in Cytoplasm
39. Oxygen + Arachidonic acid => Water + 16(R)-HETE; enzyme: Cytochrome P450 2C8 (CYP2C8); EC 1.14.14.1; in Endoplasmic Reticulum Membrane
40. Oxygen + Arachidonic acid => Water + 14,15-Epoxy-5,8,11-eicosatrienoic acid; enzyme: Cytochrome P450 2B6 (CYP2B6); EC 1.14.13.-; in Endoplasmic Reticulum Membrane
41. 14,15-Epoxy-5,8,11-eicosatrienoic acid + Water => 14,15-DiHETrE; enzyme: Epoxide hydratase 2 (EPHX2); in Cytoplasm
42. 2 Oxygen + Arachidonic acid => Prostaglandin G2; enzyme: Prostaglandin G/H synthase 2 (PTGS2), Prostaglandin G/H synthase 1 (PTGS1); EC 1.14.99.1; in Endoplasmic Reticulum Membrane
43. Prostaglandin G2 => Water + Prostaglandin H2; enzyme: Prostaglandin G/H synthase 2 (PTGS2), Prostaglandin G/H synthase 1 (PTGS1); EC 1.14.99.1; in Endoplasmic Reticulum Membrane
44. Prostaglandin H2 => Thromboxane A2; enzyme: Thromboxane-A synthase (TBXAS1); EC 5.3.99.5; in Endoplasmic Reticulum Membrane
45. Thromboxane A2 => Thromboxane B2; spontaneous; in Endoplasmic Reticulum
46. Thromboxane B2 => 11-Dehydro-thromboxane B2; spontaneous; in Endoplasmic Reticulum
47. Prostaglandin H2 => Prostaglandin I2; enzyme: Prostacyclin synthase (PTGIS); EC 5.3.99.4; in Endoplasmic Reticulum Membrane
48. Prostaglandin I2 => 6-Keto-prostaglandin F1a; spontaneous; in Endoplasmic Reticulum
49. 6-Keto-prostaglandin F1a => 6-Ketoprostaglandin E1; spontaneous; in Endoplasmic Reticulum
50. Prostaglandin H2 => Prostaglandin E2; enzyme: Prostaglandin E synthase (PTGES); EC 5.3.99.3; in Endoplasmic Reticulum Membrane
51. Prostaglandin E2 + NADPH => Prostaglandin F2a + NADP; enzyme: Carbonyl reductase [NADPH] 1 (CBR1); in Cytoplasm
52. Prostaglandin E2 => Prostaglandin A2; spontaneous; in Endoplasmic Reticulum
53. Prostaglandin A2 => Prostaglandin-c2; spontaneous; in Endoplasmic Reticulum
54. Prostaglandin-c2 => Prostaglandin B2; spontaneous; in Endoplasmic Reticulum
55. Prostaglandin H2 => Prostaglandin D2; enzyme: Prostaglandin-H2 D-isomerase (PTGDS); EC 5.3.99.2; in Cytoplasm
56. Prostaglandin D2 => Prostaglandin J2; spontaneous; in Endoplasmic Reticulum
57. Prostaglandin J2 => δ-12-Prostaglandin J2; spontaneous; in Endoplasmic Reticulum
58. δ-12-Prostaglandin J2 => 15-Deoxy-d-12,14-PGJ2; spontaneous; in Endoplasmic Reticulum
59. Prostaglandin D2 + NADPH => 11-Epi-PGF2a + NADP; enzyme: Aldo-keto reductase family 1 member C3 (AKR1C3); in Cytoplasm
60. Prostaglandin H2 => Prostaglandin F2a; enzyme: Prostamide/prostaglandin F synthase (PRXL2B); EC 1.11.1.20; in Cytoplasm

Regulation
Inhibition (-): Prostaglandin G/H synthase 2 (PTGS2) [Endoplasmic Reticulum]; Tiaprofenic acid inhibition of Prostaglandin G/H synthase 2; Tiaprofenic acid [Cytosol]
Inhibition (-): Prostaglandin G/H synthase 1 (PTGS1) [Endoplasmic Reticulum]; Tiaprofenic acid inhibition of Prostaglandin G/H synthase 1; Tiaprofenic acid [Cytosol]

Linked pathways
Tiaprofenic acid inhibition of Prostaglandin G/H synthase 2; Tiaprofenic acid inhibition of Prostaglandin G/H synthase 1

References
PMID 3909233, PMID 8181472, PMID 8473346, PMID 1380156, PMID 2512924, PMID 1907252, PMID 1734857, PMID 10492403, PMID 10860554, PMID 10833273, PMID 3654641, PMID 2821541, PMID 7628486, PMID 8052639, PMID 7937884, PMID 8626689, PMID 2904146, PMID 2907498, PMID 2563599, PMID 10220143, PMID 12496980, PMID 3658677, PMID 8185632, PMID 11281454